Myo-inositol biosynthesis in Sus scrofa (Pig)

Class: Polyol metabolism

Sub-pathway: myo-inositol from D-glucose 6-phosphate
Step 2 of 2: Inositol monophosphatase 1, gene IMPA1, UniProt O77591, EC 3.1.3.25, 3.1.3.94
  a myo-inositol phosphate + H2O => myo-inositol + phosphate [RHEA:24056]
  1D-myo-inositol 1-phosphate + H2O => myo-inositol + phosphate [RHEA:27670]
  1D-myo-inositol 2-phosphate + H2O => myo-inositol + phosphate [RHEA:44152]
  1D-myo-inositol 3-phosphate + H2O => myo-inositol + phosphate [RHEA:30739]
  1D-myo-inositol 4-phosphate + H2O => myo-inositol + phosphate [RHEA:30735]
  1D-myo-inositol 5-phosphate + H2O => myo-inositol + phosphate [RHEA:44156]
  1D-myo-inositol 6-phosphate + H2O => myo-inositol + phosphate [RHEA:44160]
  scyllo-inositol 1-phosphate + H2O => scyllo-inositol + phosphate [RHEA:82131]
  alpha-D-galactose 1-phosphate + H2O => D-galactose + phosphate [RHEA:29315]
  alpha-D-glucose 1-phosphate + H2O => D-glucose + phosphate [RHEA:19933]
  D-glucose 6-phosphate + H2O => D-glucose + phosphate [RHEA:16689]
  beta-D-fructose 1-phosphate + H2O => D-fructose + phosphate [RHEA:35603]
  glycerol 2-phosphate + H2O => glycerol + phosphate [RHEA:13105]
  adenosine 2'-phosphate + H2O => adenosine + phosphate [RHEA:37343]
  Cofactors: Mg(2+)
  Regulation: Inhibited by Li(+), Ca(2+) and Mn(2+), but also by Mg(2+) at concentrations above 3 mM.
  Location: Cytoplasm
  Function: Phosphatase involved in the dephosphorylation of myo-inositol monophosphate to generate myo-inositol. Is also able to dephosphorylate scyllo-inositol-phosphate, myo-inositol 1,4-diphosphate, scyllo-inositol-1,3-diphosphate and scyllo-inositol-1,4-diphosphate. Also dephosphorylates in vitro other sugar-phosphates including D-galactose-1-phosphate, glucose-1-phosphate, glucose-6-phosphate, fructose-1-phosphate, beta-glycerophosphate and 2'-AMP. Responsible for the provision of inositol required for synthesis of phosphatidylinositol and polyphosphoinositides, and involved in maintaining normal brain function. Has been implicated as the pharmacological target for lithium Li(+) action in brain.
